Phosphatidylinositol-4,5-bisphosphate 3-kinase catalytic subunit alpha isoform (gene PIK3CA, UniProt P42336, HMDBP01236, locus 3q26.3); also called PI3-kinase subunit alpha, PI3K-alpha, Phosphatidylinositol-4,5-bisphosphate 3-kinase 110 kDa catalytic subunit alpha, PtdIns-3-kinase subunit alpha, PtdIns-3-kinase subunit p110-alpha

Organism: Homo sapiens
Type: enzyme
EC: 2.7.1.137, 2.7.1.153, 2.7.11.1
General function: Involved in binding
Specific function: Phosphorylates PtdIns, PtdIns4P and PtdIns(4,5)P2 with a preference for PtdIns(4,5)P2
Domains: PI3_PI4_kinase (PF00454), PI3K_C2 (PF00792), PI3K_rbd (PF00794), PI3Ka (PF00613), PI3K_p85B (PF02192)

Pathways
Fc Epsilon Receptor I Signaling in Mast Cells (SMP00358); Inositol phosphate metabolism (map00562); Intracellular Signalling Through Adenosine Receptor A2a and Adenosine (SMP00320); Intracellular Signalling Through Adenosine Receptor A2b and Adenosine (SMP00321); Joubert syndrome (SMP00582); Phosphatidylinositol Phosphate Metabolism (SMP00463)

Associated metabolites
Phosphatidylinositol-3,4,5-trisphosphate; PI(16:0/16:0); PI(16:0/16:1(9Z)); PI(16:0/16:2(9Z,12Z)); PI(16:0/18:0); PI(16:0/18:1(11Z)); PI(16:0/18:1(9Z)); PI(16:0/18:2(9Z,12Z)); PI(16:0/20:0); PI(16:0/20:2(11Z,14Z)); PI(16:0/20:3(5Z,8Z,11Z)); PI(16:0/20:3(8Z,11Z,14Z)); PI(16:0/20:4(5Z,8Z,11Z,14Z)); PI(16:0/20:4(8Z,11Z,14Z,17Z)); PI(16:0/22:2(13Z,16Z)); PI(16:0/22:3(10Z,13Z,16Z)); PI(16:0/22:4(10Z,13Z,16Z,19Z)); PI(16:0/22:4(7Z,10Z,13Z,16Z)); PI(16:0/22:5(4Z,7Z,10Z,13Z,16Z)); PI(16:0/22:5(7Z,10Z,13Z,16Z,19Z)); PI(16:1(9Z)/16:0); PI(16:1(9Z)/16:1(9Z)); PI(16:1(9Z)/18:0); PI(16:1(9Z)/18:1(11Z)); PI(16:1(9Z)/18:1(9Z)); PI(16:2(9Z,12Z)/16:0); PI(16:2(9Z,12Z)/18:0); PI(16:2(9Z,12Z)/22:3(10Z,13Z,16Z)); PI(18:0/16:0); PI(18:0/16:1(9Z)); PI(18:0/16:2(9Z,12Z)); PI(18:0/18:0); PI(18:0/18:2(9Z,12Z)); PI(18:0/18:3(6Z,9Z,12Z)); PI(18:0/18:3(9Z,12Z,15Z)); PI(18:0/20:2(11Z,14Z)); PI(18:0/20:3(5Z,8Z,11Z)); PI(18:0/20:3(8Z,11Z,14Z)); PI(18:0/20:4(5Z,8Z,11Z,14Z)); PI(18:0/20:4(8Z,11Z,14Z,17Z)); PI(18:0/22:4(10Z,13Z,16Z,19Z)); PI(18:0/22:4(7Z,10Z,13Z,16Z)); PI(18:0/22:5(4Z,7Z,10Z,13Z,16Z)); PI(18:0/22:5(7Z,10Z,13Z,16Z,19Z)); PI(18:0/22:6(4Z,7Z,10Z,13Z,16Z,19Z)); PI(18:1(11Z)/16:0); PI(18:1(11Z)/16:1(9Z)); PI(18:1(11Z)/18:1(11Z)); PI(18:1(11Z)/18:1(9Z)); PI(18:1(11Z)/18:2(9Z,12Z)); PI(18:1(11Z)/18:3(6Z,9Z,12Z)); PI(18:1(11Z)/18:3(9Z,12Z,15Z)); PI(18:1(11Z)/20:1(11Z)); PI(18:1(11Z)/20:3(5Z,8Z,11Z)); PI(18:1(11Z)/20:3(8Z,11Z,14Z)); PI(18:1(11Z)/20:4(5Z,8Z,11Z,14Z)); PI(18:1(11Z)/20:4(8Z,11Z,14Z,17Z)); PI(18:1(9Z)/16:0); PI(18:1(9Z)/16:1(9Z)); PI(18:1(9Z)/18:1(11Z)); PI(18:1(9Z)/18:1(9Z)); PI(18:1(9Z)/18:2(9Z,12Z)); PI(18:1(9Z)/18:3(6Z,9Z,12Z)); PI(18:1(9Z)/18:3(9Z,12Z,15Z)); PI(18:1(9Z)/20:1(11Z)); PI(18:1(9Z)/20:3(5Z,8Z,11Z)); PI(18:1(9Z)/20:3(8Z,11Z,14Z)); PI(18:1(9Z)/20:4(5Z,8Z,11Z,14Z)); PI(18:1(9Z)/20:4(8Z,11Z,14Z,17Z)); PI(18:2(9Z,12Z)/16:0); PI(18:2(9Z,12Z)/18:0); PI(18:2(9Z,12Z)/18:1(11Z)); PI(18:2(9Z,12Z)/18:1(9Z)); PI(18:2(9Z,12Z)/18:2(9Z,12Z)); PI(18:2(9Z,12Z)/20:0); PI(18:2(9Z,12Z)/20:1(11Z)); PI(18:2(9Z,12Z)/20:2(11Z,14Z)); PI(18:2(9Z,12Z)/20:3(5Z,8Z,11Z)); PI(18:2(9Z,12Z)/20:3(8Z,11Z,14Z)); PI(18:2(9Z,12Z)/22:2(13Z,16Z)); PI(18:2(9Z,12Z)/22:3(10Z,13Z,16Z)); PI(18:3(6Z,9Z,12Z)/18:0); PI(18:3(6Z,9Z,12Z)/18:1(11Z)); PI(18:3(6Z,9Z,12Z)/18:1(9Z)); PI(18:3(6Z,9Z,12Z)/22:3(10Z,13Z,16Z)); PI(18:3(9Z,12Z,15Z)/18:0); PI(18:3(9Z,12Z,15Z)/18:1(11Z)); PI(18:3(9Z,12Z,15Z)/18:1(9Z)); PI(18:3(9Z,12Z,15Z)/22:3(10Z,13Z,16Z)); PI(20:0/16:0); PI(20:0/18:2(9Z,12Z)); PI(20:0/20:3(8Z,11Z,14Z)); PI(20:0/20:4(5Z,8Z,11Z,14Z)); PI(20:1(11Z)/18:1(11Z)); PI(20:1(11Z)/18:1(9Z)); PI(20:1(11Z)/18:2(9Z,12Z)); PI(20:1(11Z)/20:4(5Z,8Z,11Z,14Z)); PI(20:1(11Z)/20:4(8Z,11Z,14Z,17Z)); PI(20:2(11Z,14Z)/16:0); PI(20:2(11Z,14Z)/18:0); PI(20:2(11Z,14Z)/18:2(9Z,12Z)); PI(20:2(11Z,14Z)/20:2(11Z,14Z)); PI(20:3(5Z,8Z,11Z)/16:0); PI(20:3(5Z,8Z,11Z)/18:0); PI(20:3(5Z,8Z,11Z)/18:1(11Z)); PI(20:3(5Z,8Z,11Z)/18:1(9Z)); PI(20:3(5Z,8Z,11Z)/18:2(9Z,12Z)); PI(20:3(5Z,8Z,11Z)/20:3(5Z,8Z,11Z)); PI(20:3(5Z,8Z,11Z)/20:3(8Z,11Z,14Z)); PI(20:3(8Z,11Z,14Z)/16:0); PI(20:3(8Z,11Z,14Z)/18:0); PI(20:3(8Z,11Z,14Z)/18:1(11Z)); PI(20:3(8Z,11Z,14Z)/18:1(9Z)); PI(20:3(8Z,11Z,14Z)/18:2(9Z,12Z)); PI(20:3(8Z,11Z,14Z)/20:3(5Z,8Z,11Z)); PI(20:3(8Z,11Z,14Z)/20:3(8Z,11Z,14Z)); PI(20:4(5Z,8Z,11Z,14Z)/16:0); PI(20:4(5Z,8Z,11Z,14Z)/18:0); PI(20:4(5Z,8Z,11Z,14Z)/18:1(11Z)); PI(20:4(5Z,8Z,11Z,14Z)/18:1(9Z)); PI(20:4(5Z,8Z,11Z,14Z)/20:0); PI(20:4(5Z,8Z,11Z,14Z)/20:1(11Z)); PI(20:4(8Z,11Z,14Z,17Z)/16:0); PI(20:4(8Z,11Z,14Z,17Z)/18:0); PI(20:4(8Z,11Z,14Z,17Z)/18:1(11Z)); PI(20:4(8Z,11Z,14Z,17Z)/18:1(9Z)); PI(20:4(8Z,11Z,14Z,17Z)/20:0); PI(20:4(8Z,11Z,14Z,17Z)/20:1(11Z)); PI(22:2(13Z,16Z)/16:0); PI(22:2(13Z,16Z)/18:2(9Z,12Z)); PI(22:3(10Z,13Z,16Z)/16:0); PI(22:3(10Z,13Z,16Z)/16:2(9Z,12Z)); PI(22:3(10Z,13Z,16Z)/18:2(9Z,12Z)); PI(22:3(10Z,13Z,16Z)/18:3(6Z,9Z,12Z)); PI(22:3(10Z,13Z,16Z)/18:3(9Z,12Z,15Z)); PI(22:4(10Z,13Z,16Z,19Z)/16:0); PI(22:4(10Z,13Z,16Z,19Z)/18:0); PI(22:4(7Z,10Z,13Z,16Z)/16:0); PI(22:4(7Z,10Z,13Z,16Z)/18:0); PI(22:5(4Z,7Z,10Z,13Z,16Z)/16:0); PI(22:5(4Z,7Z,10Z,13Z,16Z)/18:0); PI(22:5(7Z,10Z,13Z,16Z,19Z)/16:0); PI(22:5(7Z,10Z,13Z,16Z,19Z)/18:0); PI(22:6(4Z,7Z,10Z,13Z,16Z,19Z)/18:0); PIP(16:0/22:4(10Z,13Z,16Z,19Z)); PIP(16:0/18:0); PIP(16:0/18:1(11Z)); PIP[3'](16:0/18:1(9Z)); PIP(16:0/18:2(9Z,12Z)); PIP(16:0/20:1(11Z)); PIP(16:0/20:2(11Z,14Z)); PIP(16:0/20:3(5Z,8Z,11Z)); PIP(16:0/20:3(8Z,11Z,14Z)); PIP(16:0/20:4(5Z,8Z,11Z,14Z)); PIP(16:0/20:4(8Z,11Z,14Z,17Z)); PIP(16:0/22:2(13Z,16Z)); PIP(16:0/22:4(7Z,10Z,13Z,16Z)); PIP(16:0/22:5(4Z,7Z,10Z,13Z,16Z)); PIP(16:0/22:5(7Z,10Z,13Z,16Z,19Z)); PIP(16:1(9Z)/16:1(9Z)); PIP(16:1(9Z)/18:0); PIP(16:1(9Z)/18:1(11Z)); PIP(16:1(9Z)/18:1(9Z)); PIP(16:2(9Z,12Z)/16:0); PIP(16:2(9Z,12Z)/18:0); PIP(16:2(9Z,12Z)/22:3(10Z,13Z,16Z)); PIP(18:0/16:0); PIP(18:0/16:1(9Z)); PIP(18:0/16:2(9Z,12Z)); PIP(18:0/18:1(11Z)); PIP(18:0/18:1(9Z)); PIP(18:0/18:2(9Z,12Z)); PIP(18:0/18:3(6Z,9Z,12Z)); PIP(18:0/18:3(9Z,12Z,15Z)); PIP(18:0/20:3(5Z,8Z,11Z)); PIP(18:0/20:3(8Z,11Z,14Z)); PIP(18:0/20:4(5Z,8Z,11Z,14Z)); PIP(18:0/20:4(8Z,11Z,14Z,17Z)); PIP(18:1(11Z)/16:0); PIP(18:1(11Z)/16:1(9Z)); PIP(18:1(11Z)/18:0); PIP(18:1(11Z)/18:1(11Z)); PIP(18:1(11Z)/18:1(9Z)); PIP(18:1(11Z)/18:2(9Z,12Z)); PIP(18:1(11Z)/18:3(6Z,9Z,12Z)); PIP(18:1(11Z)/20:3(5Z,8Z,11Z)); PIP(18:1(11Z)/20:3(8Z,11Z,14Z)); PIP(18:1(11Z)/20:4(5Z,8Z,11Z,14Z)); PIP(18:1(11Z)/20:4(8Z,11Z,14Z,17Z)); PIP(18:1(15Z)/20:1(11Z)); PIP(18:1(9Z)/16:0); PIP(18:1(9Z)/16:1(9Z)); PIP(18:1(9Z)/18:0); PIP(18:1(9Z)/18:1(11Z)); PIP(18:1(9Z)/18:1(9Z)); PIP(18:1(9Z)/18:2(9Z,12Z)); PIP(18:1(9Z)/20:1(11Z)); PIP(18:1(9Z)/20:3(5Z,8Z,11Z)); PIP(18:1(9Z)/20:3(8Z,11Z,14Z)); PIP(18:1(9Z)/20:4(5Z,8Z,11Z,14Z)); PIP(18:1(9Z)/20:4(8Z,11Z,14Z,17Z)); PIP(18:1(9Z)/18:3(6Z,9Z,12Z)); PIP(18:2(9Z,12Z)/16:0); PIP(18:2(9Z,12Z)/18:0); PIP(18:2(9Z,12Z)/18:1(11Z)); PIP(18:2(9Z,12Z)/18:1(9Z)); PIP(18:2(9Z,12Z)/18:2(9Z,12Z)); PIP(18:2(9Z,12Z)/20:0); PIP(18:2(9Z,12Z)/20:1(11Z)); PIP(18:2(9Z,12Z)/20:2(11Z,14Z)); PIP(18:2(9Z,12Z)/20:3(5Z,8Z,11Z)); PIP(18:2(9Z,12Z)/20:3(8Z,11Z,14Z)); PIP(18:3(6Z,9Z,12Z)/18:0); PIP(18:3(6Z,9Z,12Z)/18:1(11Z)); PIP(18:3(6Z,9Z,12Z)/18:1(9Z)); PIP(18:3(9Z,12Z,15Z)/18:0); PIP(20:0/18:2(9Z,12Z)); PIP(20:1(11Z)/16:0); PIP(20:1(11Z)/18:1(11Z)); PIP(20:1(11Z)/18:1(9Z)); PIP(20:1(11Z)/18:2(9Z,12Z)); PIP(20:2(11Z,14Z)/18:0); PIP(20:2(11Z,14Z)/16:0); PIP(20:2(11Z,14Z)/18:2(9Z,12Z)); PIP(20:3(5Z,8Z,11Z)/16:0); PIP(20:3(5Z,8Z,11Z)/18:0); PIP(20:3(5Z,8Z,11Z)/18:1(11Z)); PIP(20:3(5Z,8Z,11Z)/18:1(9Z)); PIP(20:3(5Z,8Z,11Z)/18:2(9Z,12Z)); PIP(20:3(8Z,11Z,14Z)/16:0); PIP(20:3(8Z,11Z,14Z)/18:0); PIP(20:3(8Z,11Z,14Z)/18:1(11Z)); PIP(20:3(8Z,11Z,14Z)/18:1(9Z)); PIP(20:3(8Z,11Z,14Z)/18:2(9Z,12Z)); PIP(20:4(5Z,8Z,11Z,14Z)/16:0); PIP(20:4(5Z,8Z,11Z,14Z)/18:0); PIP(20:4(5Z,8Z,11Z,14Z)/18:1(11Z)); PIP(20:4(5Z,8Z,11Z,14Z)/18:1(9Z)); PIP(20:4(8Z,11Z,14Z,17Z)/16:0); PIP(20:4(8Z,11Z,14Z,17Z)/18:0); PIP(20:4(8Z,11Z,14Z,17Z)/18:1(11Z)); PIP(20:4(8Z,11Z,14Z,17Z)/18:1(9Z)); PIP(22:2(13Z,16Z)/16:0); PIP(22:3(10Z,13Z,16Z)/16:2(9Z,12Z)); PIP(22:4(10Z,13Z,16Z,19Z)/16:0); PIP(22:4(7Z,10Z,13Z,16Z)/16:0); PIP(22:5(4Z,7Z,10Z,13Z,16Z)/16:0); PIP(22:5(7Z,10Z,13Z,16Z,19Z)/16:0); PIP2(16:0/16:0); PIP2(16:0/16:1(9Z)); PIP2(16:0/16:2(9Z,12Z)); PIP2(16:0/18:0); PIP2(16:0/18:1(11Z)); PIP2(16:0/18:1(9Z)); PIP2(16:0/18:2(9Z,12Z)); PIP2(16:0/20:1(11Z)); PIP2(16:0/20:2(11Z,14Z)); PIP2(16:0/20:3(5Z,8Z,11Z)); PIP2(16:0/20:3(8Z,11Z,14Z)); PIP2(16:0/20:4(5Z,8Z,11Z,14Z)); PIP2(16:0/20:4(8Z,11Z,14Z,17Z)); PIP2(16:0/22:2(13Z,16Z)); PIP2(16:0/22:3(10Z,13Z,16Z)); PIP2(16:0/22:4(10Z,13Z,16Z,19Z)); PIP2(16:0/22:4(7Z,10Z,13Z,16Z)); PIP2(16:0/22:5(4Z,7Z,10Z,13Z,16Z)); PIP2(16:0/22:5(7Z,10Z,13Z,16Z,19Z)); PIP2(16:1(9Z)/16:0); PIP2(16:1(9Z)/16:1(9Z)); PIP2(16:1(9Z)/18:0); PIP2(16:1(9Z)/18:1(11Z)); PIP2(16:1(9Z)/18:1(9Z)); PIP2(16:2(9Z,12Z)/16:0); PIP2(16:2(9Z,12Z)/18:0); PIP2(16:2(9Z,12Z)/22:3(10Z,13Z,16Z)); PIP2(18:0/16:0); PIP2(18:0/16:1(9Z)); PIP2(18:0/16:2(9Z,12Z)); PIP2(18:0/18:1(11Z)); PIP2(18:0/18:1(9Z)); PIP2(18:0/18:2(9Z,12Z)); PIP2(18:0/18:3(6Z,9Z,12Z)); PIP2(18:0/18:3(9Z,12Z,15Z)); PIP2(18:0/20:2(11Z,14Z)); PIP2(18:0/20:3(5Z,8Z,11Z)); PIP2(18:0/20:3(8Z,11Z,14Z)); PIP2(18:0/20:4(5Z,8Z,11Z,14Z)); PIP2(18:0/20:4(8Z,11Z,14Z,17Z)); PIP2(18:1(11Z)/16:0); PIP2(18:1(11Z)/16:1(9Z)); PIP2(18:1(11Z)/18:0); PIP2(18:1(11Z)/18:1(11Z)); PIP2(18:1(11Z)/18:1(9Z)); PIP2(18:1(11Z)/18:2(9Z,12Z)); PIP2(18:1(11Z)/18:3(6Z,9Z,12Z)); PIP2(18:1(11Z)/18:3(9Z,12Z,15Z)); PIP2(18:1(11Z)/20:1(11Z)); PIP2(18:1(11Z)/20:3(5Z,8Z,11Z)); PIP2(18:1(11Z)/20:3(8Z,11Z,14Z)); PIP2(18:1(11Z)/20:4(5Z,8Z,11Z,14Z)); PIP2(18:1(11Z)/20:4(8Z,11Z,14Z,17Z)); PIP2(18:1(9Z)/16:0); PIP2(18:1(9Z)/16:1(9Z)); PIP2(18:1(9Z)/18:0); PIP2(18:1(9Z)/18:1(11Z)); PIP2(18:1(9Z)/18:1(9Z)); PIP2(18:1(9Z)/18:2(9Z,12Z)); PIP2(18:1(9Z)/18:3(6Z,9Z,12Z)); PIP2(18:1(9Z)/18:3(9Z,12Z,15Z)); PIP2(18:1(9Z)/20:1(11Z)); PIP2(18:1(9Z)/20:3(5Z,8Z,11Z)); PIP2(18:1(9Z)/20:3(8Z,11Z,14Z)); PIP2(18:1(9Z)/20:4(5Z,8Z,11Z,14Z)); PIP2(18:1(9Z)/20:4(8Z,11Z,14Z,17Z)); PIP2(18:2(9Z,12Z)/16:0); PIP2(18:2(9Z,12Z)/18:0); PIP2(18:2(9Z,12Z)/18:1(11Z)); PIP2(18:2(9Z,12Z)/18:1(9Z)); PIP2(18:2(9Z,12Z)/18:2(9Z,12Z)); PIP2(18:2(9Z,12Z)/20:0); PIP2(18:2(9Z,12Z)/20:1(11Z)); PIP2(18:2(9Z,12Z)/20:2(11Z,14Z)); PIP2(18:2(9Z,12Z)/20:3(5Z,8Z,11Z)); PIP2(18:2(9Z,12Z)/20:3(8Z,11Z,14Z)); PIP2(18:3(6Z,9Z,12Z)/18:0); PIP2(18:3(6Z,9Z,12Z)/18:1(11Z)); PIP2(18:3(6Z,9Z,12Z)/18:1(9Z)); PIP2(18:3(9Z,12Z,15Z)/18:0); PIP2(18:3(9Z,12Z,15Z)/18:1(11Z)); PIP2(18:3(9Z,12Z,15Z)/18:1(9Z)); PIP2(20:0/18:2(9Z,12Z)); PIP2(20:1(11Z)/16:0); PIP2(20:1(11Z)/18:1(11Z)); PIP2(20:1(11Z)/18:1(9Z)); PIP2(20:1(11Z)/18:2(9Z,12Z)); PIP2(20:2(11Z,14Z)/16:0); PIP2(20:2(11Z,14Z)/18:0); PIP2(20:2(11Z,14Z)/18:2(9Z,12Z)); PIP2(20:3(5Z,8Z,11Z)/16:0); PIP2(20:3(5Z,8Z,11Z)/18:0); PIP2(20:3(5Z,8Z,11Z)/18:1(11Z)); PIP2(20:3(5Z,8Z,11Z)/18:1(9Z)); PIP2(20:3(5Z,8Z,11Z)/18:2(9Z,12Z)); PIP2(20:3(8Z,11Z,14Z)/16:0); PIP2(20:3(8Z,11Z,14Z)/18:0); PIP2(20:3(8Z,11Z,14Z)/18:1(11Z)); PIP2(20:3(8Z,11Z,14Z)/18:1(9Z)); PIP2(20:3(8Z,11Z,14Z)/18:2(9Z,12Z)); PIP2(20:4(5Z,8Z,11Z,14Z)/16:0); PIP2(20:4(5Z,8Z,11Z,14Z)/18:0); PIP2(20:4(5Z,8Z,11Z,14Z)/18:1(11Z)); PIP2(20:4(5Z,8Z,11Z,14Z)/18:1(9Z)); PIP2(20:4(8Z,11Z,14Z,17Z)/16:0); PIP2(20:4(8Z,11Z,14Z,17Z)/18:0); PIP2(20:4(8Z,11Z,14Z,17Z)/18:1(11Z)); PIP2(20:4(8Z,11Z,14Z,17Z)/18:1(9Z)); PIP2(22:2(13Z,16Z)/16:0); PIP2(22:3(10Z,13Z,16Z)/16:0); PIP2(22:3(10Z,13Z,16Z)/16:2(9Z,12Z)); PIP2(22:4(10Z,13Z,16Z,19Z)/16:0); PIP2(22:4(7Z,10Z,13Z,16Z)/16:0); PIP2(22:5(4Z,7Z,10Z,13Z,16Z)/16:0); PIP2(22:5(7Z,10Z,13Z,16Z,19Z)/16:0); PIP3(16:0/16:0); PIP3(16:0/16:1(9Z)); PIP3(16:0/18:1(11Z)); PIP3(16:0/18:1(9Z)); PIP3(18:0/16:1(9Z)); PIP3(18:0/18:1(11Z)); PIP3(18:0/18:1(9Z)); PIP3(18:1(11Z)/18:1(11Z)); PIP3(18:1(11Z)/18:1(9Z)); PIP3(18:1(11Z)/20:3(5Z,8Z,11Z)); PIP3(18:1(11Z)/20:3(8Z,11Z,14Z)); PIP3(18:1(9Z)/18:1(11Z)); PIP3(18:1(9Z)/18:1(9Z)); PIP3(18:1(9Z)/20:3(5Z,8Z,11Z)); PIP3(18:1(9Z)/20:3(8Z,11Z,14Z)); PIP3(18:2(9Z,12Z)/20:1(11Z)); Adenosine triphosphate; ADP; Phosphatidylinositol 3,4,5-trisphosphate

Gene Ontology
Component: phosphoinositide 3-kinase complex; protein complex; macromolecular complex
Function: lipid kinase activity; inositol or phosphatidylinositol kinase activity; phosphoinositide 3-kinase activity; 1-phosphatidylinositol-3-kinase activity; phosphatidylinositol-4,5-bisphosphate 3-kinase activity; catalytic activity; binding; transferase activity; transferase activity, transferring phosphorus-containing groups; kinase activity; phosphotransferase activity, alcohol group as acceptor
Process: second-messenger-mediated signaling; phosphoinositide-mediated signaling; glycerophospholipid metabolic process; phosphoinositide metabolic process; phosphoinositide phosphorylation; phospholipid metabolic process; metabolic process; biological regulation; regulation of biological process; regulation of cellular process; signal transduction; organophosphate metabolic process; intracellular signal transduction

References
PMID 15489334, PMID 7713498, PMID 9043658, PMID 15289301, PMID 15520168, PMID 15016963, PMID 15924253, PMID 15784156, PMID 15930273, PMID 16322209, PMID 15994075, PMID 15712344, PMID 15608678, PMID 16533766, PMID 16114017, PMID 16353168, PMID 16432179, PMID 17673550